MNXR121169: 3-hydroxyacyl-CoA dehydrogenase

Reaction: NADH (MNXM10) + 3-oxo-(7Z)-tetradecenoyl-CoA (MNXM1102108) + H(+) (MNXM1) = (3S)-hydroxy-(7Z)-tetradecenoyl-CoA (MNXM164007) + NAD(+) (MNXM8)
Mass and charge balanced.
Compounds:
- NADH (MNXM10; chebi:57945), C21H27N7O14P2, charge -2, SMILES NC(=O)C1=CN([C@@H]2O[C@H](COP(=O)([O-])OP(=O)([O-])OC[C@H]3O[C@@H](N4C=NC5=C4N=CN=C5N)[C@H](O)[C@@H]3O)[C@@H](O)[C@H]2O)C=CC1
- 3-oxo-(7Z)-tetradecenoyl-CoA (MNXM1102108; chebi:232679), C35H54N7O18P3S, charge -4, SMILES CCCCCC/C=C\CCCC(=O)CC(=O)SCCNC(=O)CCNC(=O)[C@H](O)C(C)(C)COP(=O)([O-])OP(=O)([O-])OC[C@H]1O[C@@H](N2C=NC3=C2N=CN=C3N)[C@H](O)[C@@H]1OP(=O)([O-])[O-]
- H(+) (MNXM1; mnx:PROTON), H, charge 1, SMILES [H+]
- (3S)-hydroxy-(7Z)-tetradecenoyl-CoA (MNXM164007; chebi:231719), C35H56N7O18P3S, charge -4, SMILES CCCCCC/C=C\CCC[C@H](O)CC(=O)SCCNC(=O)CCNC(=O)[C@H](O)C(C)(C)COP(=O)([O-])OP(=O)([O-])OC[C@H]1O[C@@H](N2C=NC3=C2N=CN=C3N)[C@H](O)[C@@H]1OP(=O)([O-])[O-]
- NAD(+) (MNXM8; chebi:57540), C21H26N7O14P2, charge -1, SMILES NC(=O)C1=CC=C[N+]([C@@H]2O[C@H](COP(=O)([O-])OP(=O)([O-])OC[C@H]3O[C@@H](N4C=NC5=C4N=CN=C5N)[C@H](O)[C@@H]3O)[C@@H](O)[C@H]2O)=C1
EC numbers: 1.1.1.35 (3-hydroxyacyl-CoA dehydrogenase)

The same reaction in each source database:
- MetaCyc RXN-17794: (S)-3-hydroxy-(7Z)-tetradecenoyl-CoA + NAD+ => 3-oxo-(7Z)-tetradecenoyl-CoA + NADH + H+
- ModelSEED rxn41212: NADH + H+ + 3-oxo-(7Z)-tetradecenoyl-CoA = NAD + (S)-3-hydroxy-(7Z)-tetradecenoyl-CoA
- VMH RE2909C: Nicotinamide adenine dinucleotide + cis-(3S)-hydroxytetradec-7-enoyl-CoA => h + Nicotinamide adenine dinucleotide - reduced + 3-oxomyrist-7-enoyl-CoA
- VMH RE2909M: Nicotinamide adenine dinucleotide + cis-(3S)-hydroxytetradec-7-enoyl-CoA => h + Nicotinamide adenine dinucleotide - reduced + 3-oxomyrist-7-enoyl-CoA
- VMH RE2909X: Nicotinamide adenine dinucleotide + cis-(3S)-hydroxytetradec-7-enoyl-CoA => h + Nicotinamide adenine dinucleotide - reduced + 3-oxomyrist-7-enoyl-CoA
